zeatin O-xylosyltransferase
KEGG ortholog K13494
Symbol: ZOX1
EC: 2.4.2.40

## Reactions catalysed
UDP-D-xylose + Zeatin <=> UDP + O-beta-D-Xylosylzeatin (R02119)

## Pathways
Zeatin biosynthesis (map00908)
Biosynthesis of secondary metabolites (map01110)

## Functional classification
Enzymes > 2. Transferases > 2.4  Glycosyltransferases > 2.4.2  Pentosyltransferases > 2.4.2.40  zeatin O-beta-D-xylosyltransferase

## Cross-references
GO: 0050404
CAZy: GT1

## References
Martin RC et al. A gene encoding the cytokinin enzyme zeatin O-xylosyltransferase of Phaseolus vulgaris. Plant Physiol 120:553-8 (1999) doi:10.1104/pp.120.2.553
